Type: protein
Organism: Homo sapiens

Targets:
- [this protein] up-regulates the activity of MTOR (indirect). PMID 19553991
- [this protein] up-regulates the activity of mTORC1 (complex) (indirect). PMID 19553991
- [this protein] up-regulates the activity of mTORC2 (complex) (indirect). PMID 19553991

Regulator: GOLPH3
Identifier: Q9H4A6
Protein name: Golgi phosphoprotein 3